Pathway: protein lipoylation via endogenous pathway
Organism: Synechococcus sp. (strain JA-2-3B'a(2-13)) (Cyanobacteria bacterium Yellowstone B-Prime)

Class: Protein modification

Sub-pathway: protein N(6)-(lipoyl)lysine from octanoyl-[acyl-carrier-protein]
Step 1 of 2: Octanoyltransferase, gene lipB (CYB_1921), UniProt Q2JKB7, EC 2.3.1.181
  octanoyl-[ACP] + L-lysyl-[protein] = N(6)-octanoyl-L-lysyl-[protein] + holo-[ACP] + H(+) [RHEA:17665]
  Location: Cytoplasm
  Evidence for the pathway: by sequence model
